Gpd2, glycerol phosphate dehydrogenase 2, mitochondrial (Mus musculus)
============================================================

Lipid-related gene in the LIPID MAPS Proteome Database (LMP006560). Gene ID 14571. UniProt Q64521.

Synonyms: AA408484; AI448216; AU021455; AW494132; GPDH; Gdm1; Gpd-m; Gpdh-m; TISP38
Alternate names: glycerol-3-phosphate dehydrogenase, mitochondrial; FAD-linked glycerol-3-phosphate dehydrogenase; glycerol phosphate dehydrogenase 1, mitochondrial; glycerol-3-phosphate dehydrogenase 2, mitochondrial
Map Location: 2 C1.1 2 31.66 cM
EC Number: 1.1.5.3
Catalytic Activity: sn-glycerol 3-phosphate + a quinone = glycerone phosphate + a quinol.
Cofactor: Name=FAD; Xref=ChEBI:CHEBI:57692;
Enzyme Regulation: Calcium-binding enhance the activity of the enzyme.
Pathway: Polyol metabolism; glycerol degradation via glycerol kinase pathway; glycerone phosphate from sn-glycerol 3-phosphate (anaerobic route): step 1/1.
Similarity: Belongs to the FAD-dependent glycerol-3-phosphate dehydrogenase family. {ECO:0000305}.
Similarity: Contains 2 EF-hand domains. {ECO:0000255 PROSITE- ProRule:PRU00448}.
Subcellular Location: Mitochondrion inner membrane.
KEGG pathways: Glycerophospholipid metabolism
BioCyc pathways: aerobic respiration -- electron donors reaction list; glycerol-3-phosphate shuttle
GO function: calcium ion binding (IEA); sn-glycerol-3-phosphate:ubiquinone-8 oxidoreductase activity (IEA)
GO process: camera-type eye development (IGI); gluconeogenesis (IMP); glycerol-3-phosphate metabolic process (IMP); glycerol catabolic process (IEA); multicellular organism growth (IGI)
GO component: glycerol-3-phosphate dehydrogenase complex (TAS); mitochondrial inner membrane (IDA); mitochondrion (IDA)
Domains: EF-Hand 1, calcium-binding site; EF-hand domain; EF-hand domain pair; FAD dependent oxidoreductase; FAD-dependent glycerol-3-phosphate dehydrogenase